Caption: Possible signaling pathway of Ramelteon-induced cardioprotection against myocardial ischemia–reperfusion injury in rats. KCa-channel = Ca2+-sensitive potassium (KCa) channel; KT5823 = PKG inhibitor; BAY60-2770 = sGC activator; MK2206 = Akt inhibitor; NS1619 = KCa-channel activator; Paxilline = KCa-channel inhibitor; ROS = reactive oxygen species; MPG = ROS scavenger; mPTP = mitochondrial permeability transition pore; Cyclosporine A = mPTP inhibitor.
Paper: Activation of PKG and Akt Is Required for Cardioprotection by Ramelteon-Induced Preconditioning and Is Located Upstream of mKCa-Channels. Carolin Torregroza, et al. Int J Mol Sci. 2020 Apr;21(7):2585. PMC7177737, F2
Pathway figure: Possible signaling pathway of Ramelteon-induced cardioprotection against myocardial ischemia–reperfusion injury in rats
